Organism: Methylobacillus glycogenes

Sub-pathway: L-homoserine from L-aspartate
Step 3 of 3: Homoserine dehydrogenase, gene hom, UniProt P37143, EC 1.1.1.3
  L-aspartate 4-semialdehyde + NADPH + H(+) => L-homoserine + NADP(+) [RHEA:15761]
  L-aspartate 4-semialdehyde + NADH + H(+) => L-homoserine + NAD(+) [RHEA:15757]
  Cofactors: a metal cation
  Evidence for the pathway: by similarity
Step 3 of 3: Homoserine dehydrogenase, gene hom, UniProt P37144, EC 1.1.1.3
  L-homoserine + NADP(+) = L-aspartate 4-semialdehyde + NADPH + H(+) [RHEA:15761]
  L-homoserine + NAD(+) = L-aspartate 4-semialdehyde + NADH + H(+) [RHEA:15757]

Pathway: L-methionine biosynthesis via de novo pathway (amino-acid biosynthesis) in Methylobacillus glycogenes.
